succinate:CoA ligase (GDP-forming)
KEGG reaction R00432

[Equation]
GTP + Succinate + CoA <=> GDP + Orthophosphate + Succinyl-CoA

[Compounds]
- Orthophosphate (C00009, H3PO4)
- CoA (C00010, C21H36N7O16P3S)
- GDP (C00035, C10H15N5O11P2)
- Succinate (C00042, C4H6O4)
- GTP (C00044, C10H16N5O14P3)
- Succinyl-CoA (C00091, C25H40N7O19P3S)

[Substrate-product pairs]
- GDP / GTP (RC00002)
- CoA / Succinyl-CoA (RC00004)
- Succinate / Succinyl-CoA (RC00014)

[Pathways]
- Citrate cycle (TCA cycle) (map00020)
- Propanoate metabolism (map00640)
- Metabolic pathways (map01100)
- Biosynthesis of secondary metabolites (map01110)
- Carbon metabolism (map01200)

[Modules]
- Citrate cycle (TCA cycle, Krebs cycle) (M00009)
- Citrate cycle, second carbon oxidation, 2-oxoglutarate => oxaloacetate (M00011)

[Enzymes]
- succinate---CoA ligase (GDP-forming) (EC 6.2.1.4)

[Orthologs]
- succinyl-CoA synthetase alpha subunit (LSC1, K01899): human SUCLG1; budding yeast LSC1; Arabidopsis AT5G08300, AT5G23250
- succinyl-CoA synthetase beta subunit (LSC2, K01900): human SUCLG2, SUCLA2; budding yeast LSC2; Arabidopsis AT2G20420

[Cross-references]
- RHEA: 22123
